NAGA (Homo sapiens): relations recorded in KEGG
The pairs below are inferred automatically from reactions and complexes. Any citations are for those, not for the pair itself.

NAGA catalyses a step that follows the step catalysed by B4GALNT1.
NAGA catalyses a step that precedes the step catalysed by B4GALNT1.